Reaction: ATP + Glutamine + Indole-3-acetate <-> Diphosphate + AMP + (Indol-3-yl)acetyl-glutamine (SABIO-RK)

Arabidopsis thaliana: Acid--amino-acid ligases (peptide synthases) (EC 6.3.2), GH3.15 (Q8GZ29). Source: Arabidopsis thaliana GH3.15 acyl acid amido synthetase has a highly specific substrate preference for the auxin precursor indole-3-butyric acid (PMID 29462792).
  ATP + Indole-3-acetate + Glutamine => (Indol-3-yl)acetyl-glutamine + Diphosphate + AMP; cofactor Mg2+; rate law Michaelis-Menten; recombinant; concentration(Glutamine) 0.01 M, kcat 0.01267 ± 0.0015 s^-1, Km(Indole-3-acetate) 0.000556 ± 0.00016 M, concentration(Mg2+) 0.003 M, concentration(Indole-3-acetate) 0 to 0.01 M, concentration(unknown compound) 0.05 mg/ml, kcat/Km(Indole-3-acetate) 23 M^-1 s^-1, concentration(ATP) 0.001 M
  Glutamine + Indole-3-acetate + ATP => Diphosphate + (Indol-3-yl)acetyl-glutamine + AMP; cofactor Mg2+
  ATP + Indole-3-acetate + Glutamine => AMP + (Indol-3-yl)acetyl-glutamine + Diphosphate; cofactor Mg2+
  ATP + Indole-3-acetate + Glutamine => AMP + Diphosphate + (Indol-3-yl)acetyl-glutamine; cofactor Mg2+
  Indole-3-acetate + Glutamine + ATP => (Indol-3-yl)acetyl-glutamine + Diphosphate + AMP; cofactor Mg2+
  ATP + Indole-3-acetate + Glutamine => Diphosphate + AMP + (Indol-3-yl)acetyl-glutamine; cofactor Mg2+